HPE inhibits allergic rhinitis by modulating the AMPK/SHP1/SHP2/STING signaling pathway
Treatment with human placental extracts inhibits allergic rhinitis by modulating AMPK/SHP1/SHP2/STING signaling. Beibei Wo, et al. Mol Med Rep. 2025 Jul;32(1). PMC12059460, F6

HPE inhibits allergic rhinitis by modulating the AMPK/SHP1/SHP2/STING signaling pathway. HPE promotes the NF-κB signaling pathway through activation of AMPK, and NF-κB directly activates SHP2 on the one hand, and SHP1 on the other hand via C/EBPα/PU.1. SHP1 inhibits STING, and SHP2 inhibits TBK1, thereby inhibiting the STING/TBK1 signaling pathway, which mediates inflammatory responses and promotes mitochondrial via IRF3 Oxidative Stress. Mitochondrial oxidative stress upregulates the expression of cGAMP and P53: cGAMP binds to STING and stabilizes its dimers and oligomers; P53 inhibits SHP1 and SHP2, and promotes the expression of both SYK and EGFR. STING interacts with EGFR, leading to the autophosphorylation of EGFR and activation of SYK, which then phosphorylates STING and EGFR at Y240 and Y245 sites, respectively. SYK and EGFR phosphorylate STING at the Y240 and Y245 sites, respectively, promoting its translocation to ERGIC for signaling. cGAMP, cyclic GMP-AMP; EGFR, epidermal growth factor; HPE, human placental extracts; IFN, interferon; IRF3, IFN regulatory factor 3; OVA, ovalbumin; SHP, Src homology 2-containing phosphatase; SYK, spleen tyrosine kinase

Automatic matches of the figure's words to Homo sapiens gene names (unchecked): TBK1, SYK, EGFR
